Pathway figure: Nutrient sensing and inflammation in metabolic diseases
Paper: Nutrient sensing and inflammation in metabolic diseases. Gökhan S. Hotamisligil, et al. Nat Rev Immunol. ;8(12):923. PMC2814543, F2

Caption: The signalling pathways that sense and respond to three basic nutrients, free fatty acids, glucose and amino acids, are depicted. Many pathways that monitor nutrient availability, such as those of mammalian target of rapamycin (mTOR), insulin and nuclear transcription factors (not shown), and the unfolded-protein response (UPR) in the endoplasmic reticulum (ER), closely interact with each other. They also interact with inflammatory pathways, particularly those that are induced through the activation of IκB kinase-β (IKKβ) and JUN N-terminal kinase (JNK). Leptin resistance can be induced through ER stress and through the activation of the IKK pathway when overnutrition is detected by the hypothalamus,. In addition to these intracellular points of crosstalk, nutrients may directly induce inflammation through pathogen-sensing receptors, such as the activation of Toll-like receptor (TLR) signalling by free fatty acids. Dysregulation of the crosstalk between the pathways that are shown here can culminate in altered metabolic responses, inflammation and leptin resistance. IκB, inhibitor of nuclear factor-κB; IRS1, insulin receptor substrate 1; FABP, fatty-acid binding protein; TNF, tumour-necrosis factor.
